# BgaR regulon

Organism: Streptomyces avermitilis MA-4680
Source: RegPrecise 3
Regulator type: Transcription factor
Regulation mode: repressor
Size: 6 genes in 2 operons
Method: comparative genomics reconstruction; positions are relative to the first gene's start codon

Regulated operons:
- bgaZ-bgaY-bgaX-bgaB-gal6. Site: AGATGTTTACGTAAACATAA at -110 (score 6.9). Genes: bgaZ (SAV_1030): Putative beta-galactoside ABC transport system, permease component 1; bgaY (SAV_1029): Putative beta-galactoside ABC transport system, permease component 2; bgaX (SAV_1028): Putative beta-galactoside ABC transport system, periplasmic component; bgaB (SAV_1027): Beta-galactosidase (EC 3.2.1.23); gal6 (SAV_1026): Endo-beta-1,6-galactanase.
- bgaR. Site: TTATGTTTACGTAAACATCT at -92 (score 6.9). Genes: bgaR (SAV_1031): Putative transcriptional regulator for beta-galactosides utilization, LacI family.

Biological process: Galactosides utilization
Effector: Beta-galactosides
Regulator family: LacI
Regulator locus tag: SAV_1031
Regulog: BgaR - Streptomycetaceae
